eniluracil
organism not stated, Comparative Toxicogenomics Database, MeSH C073482

Eniluracil results in decreased activity of protein:
- DPYD (PMID 8053919)
